Ortholog: ribosomal protein S12 methylthiotransferase
KEGG ortholog K14441
Symbol: rimO
EC: 2.8.4.4

## Reactions catalysed
* [Ribosomal protein uS12]-L-aspartate + Sulfur donor + 2 S-Adenosyl-L-methionine + Reduced acceptor <=> [Ribosomal protein uS12]-3-methylthioaspartate + S-Adenosyl-L-homocysteine + L-Methionine + 5'-Deoxyadenosine + Acceptor (R10652)

## Functional classification
* KEGG Orthology (KO) > Brite Hierarchies > Protein families: genetic information processing > Ribosome biogenesis
* Enzymes > 2. Transferases > 2.8  Transferring sulfur-containing groups > 2.8.4  Transferring alkylthio groups > 2.8.4.4  [ribosomal protein uS12] (aspartate89-C3)-methylthiotransferase
* Ribosome biogenesis > Prokaryotic type > ribosomal protein modification factors

## Genes in model organisms
* Escherichia coli K-12 MG1655: rimO
* Pseudomonas aeruginosa PAO1: PA0916
* Synechocystis sp. PCC 6803: slr0082

## Cross-references
* COG: COG0621
* GO: 0035599

## References
* Anton BP et al. RimO, a MiaB-like enzyme, methylthiolates the universally conserved Asp88 residue of ribosomal protein S12 in Escherichia coli. Proc Natl Acad Sci U S A 105:1826-31 (2008) doi:10.1073/pnas.0708608105
* Strader MB et al. A proteomic and transcriptomic approach reveals new insight into beta-methylthiolation of Escherichia coli ribosomal protein S12. Mol Cell Proteomics 10:M110.005199 (2011) doi:10.1074/mcp.M110.005199
